Drug: Calcium hopantenate hydrate (JAN)
KEGG drug D03255
Also called: Hopate (TN)

Properties:
  Formula: ((C10H18NO5)2. Ca)2. H2O
  Exact mass: 1026.4097
  Mol weight: 1027.19

Efficacy:
  Brain metabolism enhancer

Cross-references:
  PubChem: 17397408
  LigandBox: D03255
